# gamma-L-Glutamyl-L-cysteinyl-beta-alanine
KEGG compound C04544

Properties
* Formula: C11H19N3O6S
* Exact mass: 321.0995
* Mol weight: 321.35

Reactions
* ATP + gamma-L-Glutamyl-L-cysteine + beta-Alanine <=> ADP + Orthophosphate + gamma-L-Glutamyl-L-cysteinyl-beta-alanine (R02741, EC 6.3.2.23)

Cross-references
* PubChem: 7150
* NIKKAJI: J862.462C
